One subsystem of Recon3D, a genome-scale metabolic model of Homo sapiens: 59 reactions and 15 genes.

1. Gamma-glutamyl hydrolase (10FTHF7GLU), lysosomal
   10-formyltetrahydrofolate-[Glu](7) + H2O -> 10-formyltetrahydrofolate-[Glu](6) + L-Glutamate  (lysosome)
   Genes: GGH

2. Gamma-glutamyl hydrolase (10FTHF6GLU), lysosomal
   10-formyltetrahydrofolate-[Glu](6) + H2O -> 10-formyltetrahydrofolate-[Glu](5) + L-Glutamate  (lysosome)
   Genes: GGH

3. Gamma-glutamyl hydrolase (10FTHF5GLU), lysosomal
   10-formyltetrahydrofolate-[Glu](5) + 4 H2O -> 10-Formyltetrahydrofolate + 4 L-Glutamate  (lysosome)
   Genes: GGH

4. Gamma-glutamyl hydrolase (7THF), extracellular
   Heptaglutamyl folate (THF) + H2O -> Hexaglutamyl folate (THF) + L-Glutamate  (extracellular space)
   Genes: GGH

5. Gamma-glutamyl hydrolase (6THF), extracellular
   Hexaglutamyl folate (THF) + H2O -> Pentaglutamyl folate (THF) + L-Glutamate  (extracellular space)
   Genes: GGH

6. Gamma-glutamyl hydrolase (5THF), extracellular
   Pentaglutamyl folate (THF) + 4 H2O -> 4 L-Glutamate + 5,6,7,8-Tetrahydrofolate  (extracellular space)
   Genes: GGH

7. Methylenetetrahydrofolate dehydrogenase (NAD), mitochondrial, EC 1.5.1.15
   5,10-Methylenetetrahydrofolate + NAD+ <-> 5,10-Methenyltetrahydrofolate + NADH  (mitochondria)
   Genes: MTHFD2

8. Methenyltetrahydrifikate cyclohydrolase  mitochondrial, EC 3.5.4.9, 1.5.1.15
   H2O + 5,10-Methenyltetrahydrofolate <-> 10-Formyltetrahydrofolate + H+  (mitochondria)
   Genes: MTHFD1L or MTHFD2

9. Folylpolyglutamate Synthetase (10Fthf), Mitochondrial
   10-Formyltetrahydrofolate + ATP + 4 L-Glutamate -> 10-formyltetrahydrofolate-[Glu](5) + ADP + 3 H2O + H+ + Phosphate  (mitochondria)
   Genes: FPGS

10. Folylpolyglutamate synthetase (10fthf), mitochondrial
   10-formyltetrahydrofolate-[Glu](5) + ATP + L-Glutamate -> 10-formyltetrahydrofolate-[Glu](6) + ADP + H+ + Phosphate  (mitochondria)
   Genes: FPGS

11. Folylpolyglutamate synthetase (10fthf), mitochondrial
   10-formyltetrahydrofolate-[Glu](6) + ATP + L-Glutamate -> 10-formyltetrahydrofolate-[Glu](7) + ADP + H+ + Phosphate  (mitochondria)
   Genes: FPGS

12. Tetrahydrofolate aminomethyltransferase  mitochondrial, EC 2.1.2.10
   H2O + 5,10-Methenyltetrahydrofolate -> 5-Formyltetrahydrofolate + H+  (mitochondria)
   Genes: AMT

13. 5 formethyltetrahydrofolate cyclo ligase  mitochondrial, EC 6.3.3.2
   5-Formyltetrahydrofolate + ATP -> ADP + 5,10-Methenyltetrahydrofolate + Phosphate  (mitochondria)
   Genes: MTHFS

14. Methylenetetrahydrofolate dehydrogenase  NADP   mitochondrial, EC 1.5.1.5
   5,10-Methylenetetrahydrofolate + NADP+ <-> 5,10-Methenyltetrahydrofolate + NADPH  (mitochondria)
   Genes: MTHFD1L or MTHFD2 or MTHFD1

15. Dihydrofolate:NADP+ oxidoreductase One carbon pool by folate / Folate biosynthesis EC:1.5.1.3
   Folate + NADPH -> 7,8-Dihydrofolate + NADP+  (mitochondria)
   Genes: DHFR

16. Folylpolyglutamate Synthetase (Dhf), Mitochondrial
   ATP + 7,8-Dihydrofolate + 4 L-Glutamate -> Pentaglutamyl folate (DHF) + ADP + 3 H2O + H+ + Phosphate  (mitochondria)
   Genes: FPGS

17. Folylpolyglutamate  synthetase (DHF), mitochondrial
   Pentaglutamyl folate (DHF) + ATP + L-Glutamate -> Haxglutamyl folate (DHF) + ADP + H+ + Phosphate  (mitochondria)
   Genes: FPGS

18. Folylpolyglutamate synthetase (DHF), mitochondrial
   Haxglutamyl folate (DHF) + ATP + L-Glutamate -> Heptaglutamyl folate (DHF) + ADP + H+ + Phosphate  (mitochondria)
   Genes: FPGS

19. Dihydrofolate reductase  mitochondrial, EC 1.5.1.3
   7,8-Dihydrofolate + H+ + NADPH -> NADP+ + 5,6,7,8-Tetrahydrofolate  (mitochondria)
   Genes: DHFR

20. Folylpolyglutamate Synthetase, Mitochondrial
   ATP + 4 L-Glutamate + 5,6,7,8-Tetrahydrofolate -> Pentaglutamyl folate (THF) + ADP + 3 H2O + H+ + Phosphate  (mitochondria)
   Genes: FPGS

21. Folylpolyglutamate synthetase, mitochondrial
   Pentaglutamyl folate (THF) + ATP + L-Glutamate -> Hexaglutamyl folate (THF) + ADP + H+ + Phosphate  (mitochondria)
   Genes: FPGS

22. Folylpolyglutamate synthetase, mitochondrial
   Hexaglutamyl folate (THF) + ATP + L-Glutamate -> Heptaglutamyl folate (THF) + ADP + H+ + Phosphate  (mitochondria)
   Genes: FPGS

23. Formate tetrahydrofolate ligase  mitochondrial irreversible, EC 6.3.4.3
   ATP + Formate + 5,6,7,8-Tetrahydrofolate -> 10-Formyltetrahydrofolate + ADP + Phosphate  (mitochondria)
   Genes: MTHFD1L or MTHFD1

24. 5 formethyltetrahydrofolate cyclo ligase, EC 6.3.3.2
   5-Formyltetrahydrofolate + ATP -> ADP + 5,10-Methenyltetrahydrofolate + Phosphate  (cytosol)
   Genes: MTHFS

25. Methenyltetrahydrofolate cyclohydrolase, EC 3.5.4.9, 1.5.1.15
   H2O + 5,10-Methenyltetrahydrofolate <-> 10-Formyltetrahydrofolate + H+  (cytosol)
   Genes: MTHFD1 or MTHFD2P1 or MTHFD2L

26. 10-formyltetrahydrofolate:NADP+ oxidoreductase, EC 1.5.1.6
   10-Formyltetrahydrofolate + H2O + NADP+ -> CO2 + H+ + NADPH + 5,6,7,8-Tetrahydrofolate  (cytosol)
   Genes: ALDH1L1 or ALDH1L2

27. Folylpolyglutamyl Synthetase
   6 ATP + 6 L-Glutamate + 5,6,7,8-Tetrahydrofolate -> Heptaglutamyl folate (THF) + 6 ADP + 6 H+ + 6 Phosphate  (cytosol)
   Genes: FPGS

28. Gamma-Glutamyl Hydrolase
   Heptaglutamyl folate (THF) + 6 H2O -> 6 L-Glutamate + 5,6,7,8-Tetrahydrofolate  (cytosol)
   Genes: GGH

29. Folylpolyglutamate synthetase
   Pentaglutamyl folate (THF) + ATP + L-Glutamate -> Hexaglutamyl folate (THF) + ADP + H+ + Phosphate  (cytosol)
   Genes: FPGS

30. Folylpolyglutamate synthetase
   Hexaglutamyl folate (THF) + ATP + L-Glutamate -> Heptaglutamyl folate (THF) + ADP + H+ + Phosphate  (cytosol)
   Genes: FPGS

31. Folylpolyglutamate Synthetase (Dhf)
   ATP + 7,8-Dihydrofolate + 4 L-Glutamate -> Pentaglutamyl folate (DHF) + ADP + 3 H2O + H+ + Phosphate  (cytosol)
   Genes: FPGS

32. Folylpolyglutamate  synthetase (DHF)
   Pentaglutamyl folate (DHF) + ATP + L-Glutamate -> Haxglutamyl folate (DHF) + ADP + H+ + Phosphate  (cytosol)
   Genes: FPGS

33. Folylpolyglutamate synthetase (DHF)
   Haxglutamyl folate (DHF) + ATP + L-Glutamate -> Heptaglutamyl folate (DHF) + ADP + H+ + Phosphate  (cytosol)
   Genes: FPGS

34. Folylpolyglutamate synthetase (10fthf)
   10-formyltetrahydrofolate-[Glu](6) + ATP + L-Glutamate -> 10-formyltetrahydrofolate-[Glu](7) + ADP + H+ + Phosphate  (cytosol)
   Genes: FPGS

35. Folylpolyglutamate Synthetase (10Fthf)
   10-Formyltetrahydrofolate + ATP + 4 L-Glutamate -> 10-formyltetrahydrofolate-[Glu](5) + ADP + 3 H2O + H+ + Phosphate  (cytosol)
   Genes: FPGS

36. Folylpolyglutamate synthetase (10fthf)
   10-formyltetrahydrofolate-[Glu](5) + ATP + L-Glutamate -> 10-formyltetrahydrofolate-[Glu](6) + ADP + H+ + Phosphate  (cytosol)
   Genes: FPGS

37. 5-Formyltetrahydrofolate:L-Glutamate N-Formiminotransferase
   5-Formyltetrahydrofolate + L-Glutamate -> N-Formimidoyl-L-glutamate + 5,6,7,8-Tetrahydrofolate  (cytosol)
   Genes: FTCD

38. Dihydrofolate reductase, EC 1.5.1.3
   7,8-Dihydrofolate + H+ + NADPH <-> NADP+ + 5,6,7,8-Tetrahydrofolate  (cytosol)
   Genes: DHFR

39. Formate-tetrahydrofolate ligase, EC 6.3.4.3
   ATP + Formate + 5,6,7,8-Tetrahydrofolate -> 10-Formyltetrahydrofolate + ADP + Phosphate  (cytosol)
   Genes: MTHFD1 or LOC286297

40. Folylpolyglutamate Synthetase
   ATP + 4 L-Glutamate + 5,6,7,8-Tetrahydrofolate -> Pentaglutamyl folate (THF) + ADP + 3 H2O + H+ + Phosphate  (cytosol)
   Genes: FPGS

41. Methylenetetrahydrofolate dehydrogenase (NADP), EC 1.5.1.5
   5,10-Methylenetetrahydrofolate + NADP+ <-> 5,10-Methenyltetrahydrofolate + NADPH  (cytosol)
   Genes: MTHFD1 or MTHFR

42. Methylenetetrahydrofolate dehydrogenase  NAD, EC 1.5.1.15
   5,10-Methylenetetrahydrofolate + NAD+ <-> 5,10-Methenyltetrahydrofolate + NADH  (cytosol)
   Genes: MTHFD2P1 or MTHFD2L or MTHFD2

43. 5,10-methylenetetrahydrofolate reductase (NADH), EC 1.5.1.20
   2 H+ + 5,10-Methylenetetrahydrofolate + NADH <-> 5-Methyltetrahydrofolate + NAD+  (cytosol)
   Genes: MTHFR

44. 5 10 methylenetetrahydrofolatereductase  NADPH, EC 1.5.1.20
   2 H+ + 5,10-Methylenetetrahydrofolate + NADPH -> 5-Methyltetrahydrofolate + NADP+  (cytosol)
   Genes: MTHFR

45. Gamma-glutamyl hydrolase (10FTHF7GLU), extracellular
   10-formyltetrahydrofolate-[Glu](7) + H2O -> 10-formyltetrahydrofolate-[Glu](6) + L-Glutamate  (extracellular space)
   Genes: GGH

46. Gamma-glutamyl hydrolase (10FTHF6GLU), extracellular
   10-formyltetrahydrofolate-[Glu](6) + H2O -> 10-formyltetrahydrofolate-[Glu](5) + L-Glutamate  (extracellular space)
   Genes: GGH

47. Gamma-glutamyl hydrolase (10FTHF5GLU), extracellular
   10-formyltetrahydrofolate-[Glu](5) + 4 H2O -> 10-Formyltetrahydrofolate + 4 L-Glutamate  (extracellular space)
   Genes: GGH

48. Gamma-glutamyl hydrolase (7DHF), extracellular
   Heptaglutamyl folate (DHF) + H2O -> Haxglutamyl folate (DHF) + L-Glutamate  (extracellular space)
   Genes: GGH

49. Gamma-glutamyl hydrolase (6DHF), extracellular
   Haxglutamyl folate (DHF) + H2O -> Pentaglutamyl folate (DHF) + L-Glutamate  (extracellular space)
   Genes: GGH

50. Gamma-glutamyl hydrolase (5DHF), extracellular
   Pentaglutamyl folate (DHF) + 4 H2O -> 7,8-Dihydrofolate + 4 L-Glutamate  (extracellular space)
   Genes: GGH

51. Gamma-glutamyl hydrolase (7DHF), lysosomal
   Heptaglutamyl folate (DHF) + H2O -> Haxglutamyl folate (DHF) + L-Glutamate  (lysosome)
   Genes: GGH

52. Gamma-glutamyl hydrolase (6DHF), lysosomal
   Haxglutamyl folate (DHF) + H2O -> Pentaglutamyl folate (DHF) + L-Glutamate  (lysosome)
   Genes: GGH

53. Gamma-glutamyl hydrolase (5DHF), lysosomal
   Pentaglutamyl folate (DHF) + 4 H2O -> 7,8-Dihydrofolate + 4 L-Glutamate  (lysosome)
   Genes: GGH

54. Gamma-glutamyl hydrolase (7THF), lysosomal
   Heptaglutamyl folate (THF) + H2O -> Hexaglutamyl folate (THF) + L-Glutamate  (lysosome)
   Genes: GGH

55. Gamma-glutamyl hydrolase (6THF), lysosomal
   Hexaglutamyl folate (THF) + H2O -> Pentaglutamyl folate (THF) + L-Glutamate  (lysosome)
   Genes: GGH

56. Gamma-glutamyl hydrolase (5THF), lysosomal
   Pentaglutamyl folate (THF) + 4 H2O -> 4 L-Glutamate + 5,6,7,8-Tetrahydrofolate  (lysosome)
   Genes: GGH

57. Dihydrofolate reductase (NAD+), EC 1.5.1.3
   7,8-Dihydrofolate + H+ + NADH -> NAD+ + 5,6,7,8-Tetrahydrofolate  (cytosol)
   Genes: DHFR

58. Folate reductase, EC 1.5.1.3
   Folate + NADPH -> 7,8-Dihydrofolate + NADP+  (cytosol)
   Genes: DHFR

59. Dihydrofolate:NAD+ oxidoreductase Folate biosynthesis EC:1.5.1.3
   7,8-Dihydrofolate + NAD+ <-> Folate + NADH  (cytosol)
   Genes: DHFR

Subsystem: Folate metabolism